Class II MHC
Type: complex
Organism: Homo sapiens
Identifier: SIGNOR-C428
Members: HLA2 beta chain, HLA2 alpha chain

Targets:
- Class II MHC (complex) is a component of Class II MHC:Antigen (complex). PMID 33374673